Organism: Homo sapiens

Steps (the source gives no order; links and order are inferred where one step's product is used by another):

Reaction 1: SARS-CoV-2 nsp16 binds to U2 snRNA
Upon SARS-CoV-2 infection a strong global decrease in steady-state mRNA levels (relative to ncRNA levels) is observed. Many of the key genes stimulated by IFN are spliced, and an increase in intron retention in multiple IFN-responsive genes (such as ISG15 and RIG-I) is seen in infected human lung epithelial cells (Calu3). SARS-CoV-2 nonstructural protein 16 (nsp16), besides its role in viral RNA cap modification, binds to the 5′ splice site recognition sequence of U1 snRNA and the branchpoint recognition site of U2 snRNA, both parts of the spliceosome, disrupting global mRNA splicing (Banerjee et al, 2020).
U2 snRNA (X59360) + pp1ab-nsp16 (rep)(6799-7096) -> U2 snRNA:nsp16
Compartment: nucleoplasm
Where:
  U2 snRNA:nsp16 = complex of U2 snRNA (X59360), pp1ab-nsp16 (rep)(6799-7096)
PMID: 33080218
Follows, from another pathway: 3CLp cleaves pp1ab
Leads to: step 3

Reaction 2: SARS-CoV-2 nsp16 binds to U1 snRNA
Upon SARS-CoV-2 infection a strong global decrease in steady-state mRNA levels (relative to ncRNA levels) is observed. Many of the key genes stimulated by IFN are spliced, and an increase in intron retention in multiple IFN-responsive genes (such as ISG15 and RIG-I) is seen in infected human lung epithelial cells (Calu3). SARS-CoV-2 nonstructural protein 16 (nsp16), besides its role in viral RNA cap modification, binds to the 5′ splice site recognition sequence of U1 snRNA and the branchpoint recognition site of U2 snRNA, both parts of the spliceosome, disrupting global mRNA splicing (Banerjee et al, 2020).
U1 snRNA (V00590) + pp1ab-nsp16 (rep)(6799-7096) -> U1 snRNA:nsp16
Compartment: nucleoplasm
Where:
  U1 snRNA:nsp16 = complex of U1 snRNA (V00590), pp1ab-nsp16 (rep)(6799-7096)
PMID: 33080218
Follows, from another pathway: 3CLp cleaves pp1ab
Leads to: step 3

Reaction 3: snRNP complex assembly
To facilitate snRNP assembly, the SMN complex must bring together the Sm proteins and a Sm-site-containing snRNA. The SMN:Sm protein complex binds to the m7G capped snRNAs in the cytoplasm.
SARS-CoV-2 nonstructural protein 16 (nsp16) binds to the 5′ splice site recognition sequence of U1 snRNA and the branchpoint recognition site of U2 snRNA, both parts of the spliceosome, disrupting global mRNA splicing (Banerjee et al, 2020).
m7G capped Spliceosomal snRNA + SMN:SM protein complex -> Spliceosomal m7G capped snRNAs with SMN:SM protein complex bound
Compartment: cytosol
Inhibitors (-): U1 snRNA:nsp16 [nucleoplasm] (active unit: pp1ab-nsp16 (rep)(6799-7096)) | U2 snRNA:nsp16 [nucleoplasm] (active unit: pp1ab-nsp16 (rep)(6799-7096))
Where:
  m7G capped Spliceosomal snRNA = complex of Spliceosome snRNAs, m7G cap
  Spliceosome snRNAs = any of U1 snRNA (V00590), U2 snRNA (X59360), U4 snRNA (X59361), U5 snRNA (X04293), U6 snRNA (X59362)
  m7G cap = 7-methylguanine
  SMN:SM protein complex = complex of SMN complex, snRNP Sm core complex
  SMN complex = complex of 2 GEMIN2, 2 GEMIN6, 2 GEMIN7, 2 GEMIN4, 2 SMN1, GEMIN8, 2 DDX20, 2 GEMIN5
  snRNP Sm core complex = complex of SNRPD2, 2xMe-SNRPD3, SNRPE, 2xMe-SNRPB, 2xMe-SNRPD1, SNRPF, SNRPG
  2xMe-SNRPD3: with 2 x monomethylated residue
  2xMe-SNRPB: with symmetric dimethyl-L-arginine at 108, symmetric dimethyl-L-arginine at 112
  2xMe-SNRPD1: with 2 x monomethylated residue
  Spliceosomal m7G capped snRNAs with SMN:SM protein complex bound = complex of m7G capped Spliceosomal snRNA, SMN:SM protein complex
PMID: 33080218, 10556282, 9845364, 12441251
Follows, from another pathway: Nuclear export of snRNA transcripts; Loading and methylation of Sm proteins onto SMN Complexes
Leads on, in another pathway, to: snRNA Cap hypermethylation

Reaction 4: SARS-CoV-2 nsp1 binds to 40S ribosomal complex
SARS-CoV-1 nsp1 induces a near-complete shutdown of host protein translation by both binding to ribosome subunits, blocking canonical mRNA translation, and by endonucleolytic cleavage and subsequent degradation of host mRNAs (Kamitani et al, 2009).
SARS-CoV-2 nsp1 protein binds to the 18S rRNA subunit of the 40S ribosomal complex, which is both part of the 43S pre-initiation complex and the 80S ribosome. Nsp1 binds in the mRNA entrance channel on the 40S subunit, where it would partially overlap with the fully accommodated mRNA. The nsp1 C-terminal domain is necessary and sufficient for translation inhibition. By this mechanism, nsp1 substantially downregulates the innate immune responses (Burke et al, 2021; Slavin et al, 2021; Banerjee et al, 2020; Schubert et al, 2020; Thoms et al, 2020; Yuan et al, 2020; Lapointe et al, 2021).
It appears that translation inhibition is not universal. Functionally related genes, including components of the translation and folding machinery, preferentially escape Nsp1-dependent translation inhibition. Highly translated genes overwhelmingly have 5′ terminal oligopyrimidine (TOP) motifs, suggesting a mechanism for their selective translational response (Rao et al, 2020).
In addition to widespread shutdown of host protein translation, cis-acting RNA hairpin SL1 in the leader sequence of SARS-CoV-2 RNA facilitates evasion of viral RNAs from the nsp1-induced translational suppression (Banerjee et al, 2020; Schubert et al, 2020; Shi et al, 2020; Tidu et al, 2021). Further, the N-terminal domain of nsp1 promotes 40S-mediated viral, but not host, mRNA recognition and translation (Mendez et al, 2021; Wang et al, 2023)
nsp1 + 40S ribosomal complex -> 40S ribosomal complex:nsp1
Compartment: cytosol
Where:
  nsp1 = any of pp1a-ns1 (ORF1ab), pp1ab-nsp1 (rep)
  40S ribosomal complex = complex of RPS13, RPS14, RPS7, RPS3, RPS20, RPS29, RPS18, RPS26, RPS19, RPS8, RPS12, RPS27A(77-156), RPS15A, RPS21, RPS28, FAU, RPS24, RPS6, RPS25, RPS4X,RPS4Y1,RPS4Y2, RPS9, RPS23, RPS5, RPS17, RPS16, RPS3A, RPS27,RPS27L, 18S rRNA (X03205), RPS15, RPSA, RPS11, RPS10, RPS2(1-293)
  RPS4X,RPS4Y1,RPS4Y2 = any of RPS4X, RPS4Y1, RPS4Y2
  RPS27,RPS27L = any of RPS27, RPS27L
  40S ribosomal complex:nsp1 = complex of nsp1, 40S ribosomal complex
PMID: 33479166, 33080218, 33268501, 36610391, 32908316, 34624207, 32995776, 34373319, 33188728, 32680882, 19838190, 34315815, 32995777
Follows, from another pathway: nsp1-4 cleaves itself

Reaction 5: SARS-CoV-2 nsp9 binds to 7SL RNA
Signal recognition particle (SRP) triggers ribosome translocation to the endoplasmic reticulum to ensure proper folding and trafficking of hydrophobic proteins to the cell membrane (Akopian et al, 2013).
SARS-CoV-2 infection suppresses protein integration into the cell membrane. SARS-CoV-2 nonstructural protein 9 (nsp9) binds at a distinct and highly specific region in the S domain of the 7SL RNA scaffold of SRP, namely in the region that is bound by the SRP19 protein, which is required for proper folding and assembly of the SRP (including proper loading of SRP54), leading to suppression of protein integration into the cell membrane. This suggests that SARS-CoV-2-mediated suppression of SRP-dependent protein secretion enables suppression of host immune defenses (Banerjee et al, 2020).
7SL RNA + nsp9 tetramer -> 7SL RNA:nsp9 tetramer
Compartment: cytosol
Where:
  7SL RNA = any of 7SL RNA (ENST00000410687), 7SL RNA (ENST00000410707)
  nsp9 tetramer = complex of 2 nsp9 homodimer
  nsp9 homodimer = complex of 2 nsp9
  nsp9 = any of pp1a-ns9 (ORF1ab), pp1ab-ns9 (rep)
  7SL RNA:nsp9 tetramer = complex of 7SL RNA, nsp9 tetramer
PMID: 33080218, 23414305
Follows, from another pathway: 3CLp cleaves pp1a; 3CLp cleaves pp1ab

Reaction 6: SARS-CoV-2 nsp8 binds to 7SL RNA
Signal recognition particle (SRP) triggers ribosome translocation to the endoplasmic reticulum to ensure proper folding and trafficking of hydrophobic proteins to the cell membrane (Akopian et al, 2013).
SARS-CoV-2 infection suppresses protein integration into the cell membrane. SARS-CoV-2 nonstructural protein 8 (nsp8) binds at a distinct and highly specific region in the S domain of the 7SL RNA scaffold of SRP, namely in the region bound by SRP54 (the protein responsible for signal peptide recognition, SRP-receptor binding, and ribosome translocation, leading to suppression of protein integration into the cell membrane. This suggests that SARS-CoV-2-mediated suppression of SRP-dependent protein secretion enables suppression of host immune defenses (Banerjee et al, 2020).
7SL RNA + nsp8 -> 7SL RNA:nsp8
Compartment: cytosol
Where:
  nsp8 = any of pp1a-ns8 (ORF1ab), pp1ab-ns8 (rep)
  7SL RNA:nsp8 = complex of 7SL RNA, nsp8
PMID: 33080218, 23414305
Follows, from another pathway: 3CLp cleaves pp1a; 3CLp cleaves pp1ab

Genes (58): DDX20, ENST00000410687, ENST00000410707, FAU, GEMIN2, GEMIN4, GEMIN5, GEMIN6, GEMIN7, GEMIN8, RPS10, RPS11, RPS12, RPS13, RPS14, RPS15, RPS15A, RPS16, RPS17, RPS18, RPS19, RPS2, RPS20, RPS21, RPS23, RPS24, RPS25, RPS26, RPS27, RPS27A, RPS27L, RPS28, RPS29, RPS3, RPS3A, RPS4X, RPS4Y1, RPS4Y2, RPS5, RPS6, RPS7, RPS8, RPS9, RPSA, SMN1, SNRPB, SNRPD1, SNRPD2, SNRPD3, SNRPE, SNRPF, SNRPG, V00590, X03205, X04293, X59360, X59361, X59362
Severe acute respiratory syndrome coronavirus 2 genes: ORF1ab, rep

These steps make up the pathway: SARS-CoV-2 modulates host translation machinery
Reactome R-HSA-9754678

Part of: SARS-CoV-2-host interactions

SARS-CoV-2 encodes several proteins that have been implicated in shutting off host expression (Banerjee AK et al. 2020; Finkel Y et al. 2021). This Reactome module describes SARS-CoV-2 nonstructural protein 1 (nsp1)-mediated shutdown of host protein translation by binding to the mRNA entrance channel on the 40S subunit (Banerjee AK et al. 2020), SARS-CoV-2 nsp16-mediated disruption of global mRNA splicing via binding to the 5′ splice site recognition sequence of U1 snRNA and the branchpoint recognition site of U2 snRNA, both parts of the spliceosome (Banerjee et al, 2020), and SARS-CoV-2 nsp8, nsp9-mediated suppression of protein integration into the cell membrane (Banerjee et al, 2020).
PMID: 33979833, 33080218, 32680882